Curated chemical-gene interactions, Comparative Toxicogenomics Database (part 1 of 3)
Organism: Homo sapiens

The compound results in decreased methylation of promoter:
- APC, CDKN2A, DAPK1, ESR1, FHIT, GSTP1, MGMT, RARB (PMID 15862127)

The compound results in increased expression of mRNA:
- DAPK1, ESR1, FHIT, GSTP1, MGMT (PMID 15862127)

The compound results in decreased secretion of protein:
- IL6, TNF (PMID 16612254)

The compound results in increased activity of protein:
- REN (PMID 3154321)
- TP53 (PMID 12082016)

The compound results in decreased expression of mRNA:
- COL1A1 (PMID 8941590)

The compound results in increased secretion of protein:
- IL10 (PMID 16612254)

The compound results in increased expression of protein:
- REN (PMID 2953239)

Interactions in context:
- [the compound co-treated with Valproic Acid] results in decreased expression of ABCB5 mRNA (PMID 17183730)
- [the compound co-treated with Valproic Acid] results in increased expression of ACAA1 mRNA (PMID 17183730)
- [the compound co-treated with Valproic Acid] results in increased expression of ACAD9 mRNA (PMID 17183730)
- [the compound co-treated with Valproic Acid] results in increased expression of ACAT2 mRNA (PMID 17183730)
- [the compound co-treated with Valproic Acid] results in increased expression of ACIN1 mRNA (PMID 17183730)
- [the compound co-treated with Valproic Acid] results in decreased expression of ACOT2 mRNA (PMID 17183730)
- [the compound co-treated with Valproic Acid] results in increased expression of ADAMTS10 mRNA (PMID 17183730)
- [the compound co-treated with Valproic Acid] results in increased expression of ADGRA3 mRNA (PMID 17183730)
- [the compound co-treated with Valproic Acid] results in increased expression of ADIPOR1 mRNA (PMID 17183730)
- [the compound co-treated with Valproic Acid] results in increased expression of ADSL mRNA (PMID 17183730)
- [the compound co-treated with Valproic Acid] results in increased expression of AFG3L2 mRNA (PMID 17183730)
- [the compound co-treated with Valproic Acid] results in increased expression of AGK mRNA (PMID 17183730)
- [the compound co-treated with Valproic Acid] results in decreased expression of AGPAT2 mRNA (PMID 17183730)
- [the compound co-treated with Valproic Acid] results in increased expression of AKR1A1 mRNA (PMID 17183730)
- [the compound co-treated with Valproic Acid] results in increased expression of AKR1C2 mRNA (PMID 17183730)
- [the compound co-treated with Valproic Acid] results in increased expression of AKR1C4 mRNA (PMID 17183730)
- [the compound co-treated with Valproic Acid] results in increased expression of AKT2 mRNA (PMID 17183730)
- the compound binds to [Acrolein binds to ALB protein] (PMID 32530271)
- the compound inhibits the reaction [[Acrolein binds to ALB protein] which results in increased expression of HMOX1 mRNA] (PMID 32530271)
- [the compound co-treated with Valproic Acid] results in increased expression of ALDH18A1 mRNA (PMID 17183730)
- [the compound co-treated with Valproic Acid] results in increased expression of ALDH9A1 mRNA (PMID 17183730)
- [the compound co-treated with Valproic Acid] results in decreased expression of ALOX15 mRNA (PMID 17183730)
- [the compound co-treated with Valproic Acid] results in increased expression of ANAPC11 mRNA (PMID 17183730)
- [the compound co-treated with Valproic Acid] results in increased expression of ANKFN1 mRNA (PMID 17183730)
- [the compound co-treated with Valproic Acid] results in increased expression of ANKHD1 mRNA (PMID 17183730)
- [the compound co-treated with Valproic Acid] results in increased expression of ANKIB1 mRNA (PMID 17183730)
- [the compound co-treated with Valproic Acid] results in increased expression of ANKRD44 mRNA (PMID 17183730)
- [the compound co-treated with Valproic Acid] results in increased expression of ANXA2 mRNA (PMID 17183730)
- [the compound co-treated with Valproic Acid] results in decreased expression of AOAH mRNA (PMID 17183730)
- [the compound co-treated with Valproic Acid] results in increased expression of AOC1 mRNA (PMID 17183730)
- [the compound co-treated with Valproic Acid] results in increased expression of APCDD1L mRNA (PMID 17183730)
- [the compound co-treated with Valproic Acid] results in increased expression of AQP10 mRNA (PMID 17183730)
- [the compound co-treated with Valproic Acid] results in increased expression of ARCN1 mRNA (PMID 17183730)
- [the compound co-treated with Valproic Acid] results in increased expression of ARF1 mRNA (PMID 17183730)
- [the compound co-treated with Valproic Acid] results in increased expression of ARHGAP23 mRNA (PMID 17183730)
- [the compound co-treated with Valproic Acid] results in increased expression of ARHGAP40 mRNA (PMID 17183730)
- [the compound co-treated with Valproic Acid] results in increased expression of ARHGAP5 mRNA (PMID 17183730)
- [the compound co-treated with Valproic Acid] results in increased expression of ARHGEF12 mRNA (PMID 17183730)
- [the compound co-treated with Valproic Acid] results in increased expression of ARIH2 mRNA (PMID 17183730)
- [the compound co-treated with Valproic Acid] results in increased expression of ARL2 mRNA (PMID 17183730)
- [the compound co-treated with Valproic Acid] results in increased expression of ARL6IP5 mRNA (PMID 17183730)
- [the compound co-treated with Valproic Acid] results in increased expression of ART4 mRNA (PMID 17183730)
- [the compound co-treated with Valproic Acid] results in increased expression of ASB7 mRNA (PMID 17183730)
- [the compound co-treated with Valproic Acid] results in increased expression of ASIC4 mRNA (PMID 17183730)
- [the compound co-treated with Valproic Acid] results in increased expression of ASPH mRNA (PMID 17183730)
- [the compound co-treated with Valproic Acid] results in increased expression of ATG10 mRNA (PMID 17183730)
- [the compound co-treated with Valproic Acid] results in increased expression of ATP13A4 mRNA (PMID 17183730)
- [the compound co-treated with Valproic Acid] results in increased expression of ATP5F1E mRNA (PMID 17183730)
- [the compound co-treated with Valproic Acid] results in increased expression of ATP5MC3 mRNA (PMID 17183730)
- [the compound co-treated with Valproic Acid] results in increased expression of ATP5ME mRNA (PMID 17183730)
- [the compound co-treated with Valproic Acid] results in increased expression of ATP5PF mRNA (PMID 17183730)
- [the compound co-treated with Valproic Acid] results in increased expression of ATP6AP1 mRNA (PMID 17183730)
- [the compound co-treated with Valproic Acid] results in increased expression of ATP6V1B1 mRNA (PMID 17183730)
- [the compound co-treated with Valproic Acid] results in increased expression of ATP6V1C1 mRNA (PMID 17183730)
- [the compound co-treated with Valproic Acid] results in increased expression of ATXN2 mRNA (PMID 17183730)
- [the compound co-treated with Valproic Acid] results in increased expression of ATXN7L1 mRNA (PMID 17183730)
- [the compound co-treated with Valproic Acid] results in increased expression of AURKAIP1 mRNA (PMID 17183730)
- [the compound co-treated with Valproic Acid] results in decreased expression of B9D1 mRNA (PMID 17183730)
- [the compound co-treated with Valproic Acid] results in increased expression of BAD mRNA (PMID 17183730)
- [the compound co-treated with Valproic Acid] results in increased expression of BAG1 mRNA (PMID 17183730)
- [the compound co-treated with Valproic Acid] results in increased expression of BCKDK mRNA (PMID 17183730)
- [the compound co-treated with Valproic Acid] results in increased expression of BOLA1 mRNA (PMID 17183730)
- [the compound co-treated with Valproic Acid] results in increased expression of BPGM mRNA (PMID 17183730)
- [the compound co-treated with Valproic Acid] results in increased expression of BPIFB2 mRNA (PMID 17183730)
- [the compound co-treated with Valproic Acid] results in increased expression of BPTF mRNA (PMID 17183730)
- [the compound co-treated with Valproic Acid] results in increased expression of BRD8 mRNA (PMID 17183730)
- [the compound co-treated with Valproic Acid] results in increased expression of C1QTNF5 mRNA (PMID 17183730)
- [the compound co-treated with Valproic Acid] results in increased expression of C3ORF62 mRNA (PMID 17183730)
- [the compound co-treated with Valproic Acid] results in increased expression of C4A mRNA (PMID 17183730)
- [the compound co-treated with Valproic Acid] results in increased expression of C6ORF132 mRNA (PMID 17183730)
- [the compound co-treated with Valproic Acid] results in increased expression of C9ORF152 mRNA (PMID 17183730)
- [the compound co-treated with Valproic Acid] results in increased expression of CA7 mRNA (PMID 17183730)
- [the compound co-treated with Valproic Acid] results in decreased expression of CA8 mRNA (PMID 17183730)
- [the compound co-treated with Valproic Acid] results in increased expression of CACNG6 mRNA (PMID 17183730)
- [the compound co-treated with Valproic Acid] results in increased expression of CAMLG mRNA (PMID 17183730)
- [the compound co-treated with Valproic Acid] results in increased expression of CANX mRNA (PMID 17183730)
- [the compound co-treated with Valproic Acid] results in increased expression of CASD1 mRNA (PMID 17183730)
- [the compound co-treated with Valproic Acid] results in increased expression of CBX7 mRNA (PMID 17183730)
- [the compound co-treated with Valproic Acid] results in increased expression of CCDC138 mRNA (PMID 17183730)
- [the compound co-treated with Valproic Acid] results in decreased expression of CCDC146 mRNA (PMID 17183730)
- [the compound co-treated with Valproic Acid] results in increased expression of CCDC47 mRNA (PMID 17183730)
- [the compound co-treated with Valproic Acid] results in increased expression of CCDC82 mRNA (PMID 17183730)
- [the compound co-treated with Valproic Acid] results in increased expression of CCL22 mRNA (PMID 17183730)
- [the compound co-treated with Valproic Acid] results in increased expression of CCL28 mRNA (PMID 17183730)
- [the compound co-treated with Valproic Acid] results in increased expression of CCL4 mRNA (PMID 17183730)
- [the compound co-treated with Valproic Acid] results in increased expression of CCM2 mRNA (PMID 17183730)
- [the compound co-treated with Valproic Acid] results in increased expression of CCT2 mRNA (PMID 17183730)
- [the compound co-treated with Valproic Acid] results in increased expression of CCT7 mRNA (PMID 17183730)
- [the compound co-treated with Valproic Acid] results in increased expression of CCZ1B mRNA (PMID 17183730)
- [the compound co-treated with Valproic Acid] results in increased expression of CD1C mRNA (PMID 17183730)
- [the compound co-treated with Valproic Acid] results in increased expression of CD63 mRNA (PMID 17183730)
- [the compound co-treated with Valproic Acid] results in increased expression of CDADC1 mRNA (PMID 17183730)
- [the compound co-treated with Valproic Acid] results in increased expression of CDC37 mRNA (PMID 17183730)
- [the compound co-treated with Valproic Acid] results in increased expression of CDC42 mRNA (PMID 17183730)
- [the compound co-treated with Valproic Acid] results in increased expression of CDK12 mRNA (PMID 17183730)
- [the compound co-treated with Valproic Acid] results in increased expression of CDK4 mRNA (PMID 17183730)
- [the compound co-treated with Valproic Acid] results in increased expression of CDR2 mRNA (PMID 17183730)
- [the compound co-treated with Valproic Acid] results in increased expression of CEL mRNA (PMID 17183730)
- [the compound co-treated with Valproic Acid] results in increased expression of CENPN mRNA (PMID 17183730)
- [the compound co-treated with Valproic Acid] results in increased expression of CERS5 mRNA (PMID 17183730)
- [the compound co-treated with Valproic Acid] results in increased expression of CFAP300 mRNA (PMID 17183730)
- [the compound co-treated with Valproic Acid] results in increased expression of CHCHD10 mRNA (PMID 17183730)
- [the compound co-treated with Valproic Acid] results in increased expression of CHCHD2 mRNA (PMID 17183730)
- [the compound co-treated with Valproic Acid] results in increased expression of CHD2 mRNA (PMID 17183730)
- [the compound co-treated with Valproic Acid] results in increased expression of CHMP5 mRNA (PMID 17183730)
- [the compound co-treated with Valproic Acid] results in increased expression of CHN2 mRNA (PMID 17183730)
- [the compound co-treated with Valproic Acid] results in increased expression of CHRNA1 mRNA (PMID 17183730)
- [the compound co-treated with Valproic Acid] results in increased expression of CHST13 mRNA (PMID 17183730)
- [the compound co-treated with Valproic Acid] results in increased expression of CIB1 mRNA (PMID 17183730)
- [the compound co-treated with Valproic Acid] results in increased expression of CLASP2 mRNA (PMID 17183730)
- [the compound co-treated with Valproic Acid] results in increased expression of CLCN5 mRNA (PMID 17183730)
- [the compound co-treated with Valproic Acid] results in increased expression of CLYBL mRNA (PMID 17183730)
- [the compound co-treated with Valproic Acid] results in increased expression of CNNM3 mRNA (PMID 17183730)
- [the compound co-treated with Valproic Acid] results in increased expression of COA3 mRNA (PMID 17183730)
- [the compound co-treated with Valproic Acid] results in increased expression of COG5 mRNA (PMID 17183730)
- [the compound co-treated with Valproic Acid] results in increased expression of COL1A1 mRNA (PMID 17183730)
- [the compound co-treated with Valproic Acid] results in increased expression of COL4A6 mRNA (PMID 17183730)
- [the compound co-treated with Valproic Acid] results in increased expression of COMMD1 mRNA (PMID 17183730)
- [the compound co-treated with Valproic Acid] results in increased expression of COMMD6 mRNA (PMID 17183730)
- [the compound co-treated with Valproic Acid] results in increased expression of COPE mRNA (PMID 17183730)
- [the compound co-treated with Valproic Acid] results in increased expression of COPS4 mRNA (PMID 17183730)
- [the compound co-treated with Valproic Acid] results in increased expression of COQ4 mRNA (PMID 17183730)
- [the compound co-treated with Valproic Acid] results in increased expression of COX6B1 mRNA (PMID 17183730)
- [the compound co-treated with Valproic Acid] results in increased expression of COX7C mRNA (PMID 17183730)
- [the compound co-treated with Valproic Acid] results in increased expression of CREB5 mRNA (PMID 17183730)
- [the compound co-treated with Valproic Acid] results in increased expression of CROP mRNA (PMID 17183730)
- [the compound co-treated with Valproic Acid] results in increased expression of CRYBA4 mRNA (PMID 17183730)
- [the compound co-treated with Valproic Acid] results in increased expression of CST4 mRNA (PMID 17183730)
- [the compound co-treated with Valproic Acid] results in decreased expression of CTCF mRNA (PMID 17183730)
- [the compound co-treated with Valproic Acid] results in increased expression of CTNND1 mRNA (PMID 17183730)
- [the compound co-treated with Valproic Acid] results in increased expression of CTSK mRNA (PMID 17183730)
- [the compound co-treated with Valproic Acid] results in increased expression of CUEDC2 mRNA (PMID 17183730)
- [the compound co-treated with Valproic Acid] results in increased expression of CUL1 mRNA (PMID 17183730)
- [the compound co-treated with Valproic Acid] results in increased expression of CYB5R1 mRNA (PMID 17183730)
- [the compound co-treated with Valproic Acid] results in increased expression of CYB5R3 mRNA (PMID 17183730)
- [the compound co-treated with Valproic Acid] results in increased expression of CYFIP2 mRNA (PMID 17183730)
- the compound inhibits the reaction [Tetrachlorodibenzodioxin results in increased activity of CYP1A1 protein] (PMID 18493746)
- the compound inhibits the reaction [Tetrachlorodibenzodioxin results in increased activity of CYP1A2 protein] (PMID 18493746)
- [the compound co-treated with Valproic Acid] results in increased expression of CYP2A7 mRNA (PMID 17183730)
- [the compound co-treated with Valproic Acid] results in increased expression of CYP4X1 mRNA (PMID 17183730)
- [the compound co-treated with Valproic Acid] results in increased expression of CYP4Z1 mRNA (PMID 17183730)
- [the compound co-treated with Valproic Acid] results in increased expression of DACT2 mRNA (PMID 17183730)
- [the compound co-treated with Valproic Acid] results in increased expression of DANCR mRNA (PMID 17183730)
- [the compound co-treated with Valproic Acid] results in increased expression of DBF4B mRNA (PMID 17183730)
- [the compound co-treated with Valproic Acid] results in increased expression of DBI mRNA (PMID 17183730)
- [the compound co-treated with Valproic Acid] results in increased expression of DCAF8 mRNA (PMID 17183730)
- [the compound co-treated with Valproic Acid] results in increased expression of DCLRE1C mRNA (PMID 17183730)
- [the compound co-treated with Valproic Acid] results in increased expression of DCP1A mRNA (PMID 17183730)
- [the compound co-treated with Valproic Acid] results in increased expression of DDEFL1 mRNA (PMID 17183730)
- [the compound co-treated with Valproic Acid] results in increased expression of DDT mRNA (PMID 17183730)
- [the compound co-treated with Valproic Acid] results in increased expression of DDX27 mRNA (PMID 17183730)
- [the compound co-treated with Valproic Acid] results in increased expression of DDX46 mRNA (PMID 17183730)
- [the compound co-treated with Valproic Acid] results in increased expression of DGCR5 mRNA (PMID 17183730)
- [the compound co-treated with Valproic Acid] results in decreased expression of DHRS4-AS1 mRNA (PMID 17183730)
- [the compound co-treated with Valproic Acid] results in decreased expression of DLAT mRNA (PMID 17183730)
- [the compound co-treated with Valproic Acid] results in decreased expression of DNAAF5 mRNA (PMID 17183730)
- [the compound co-treated with Valproic Acid] results in increased expression of DNAH14 mRNA (PMID 17183730)
- [the compound co-treated with Valproic Acid] results in increased expression of DNAJA3 mRNA (PMID 17183730)
- [the compound co-treated with Valproic Acid] results in increased expression of DNAJC3 mRNA (PMID 17183730)
- [the compound co-treated with Valproic Acid] results in increased expression of DNAJC8 mRNA (PMID 17183730)
- [the compound co-treated with Valproic Acid] results in increased expression of DNHD1 mRNA (PMID 17183730)
- [the compound co-treated with Valproic Acid] results in increased expression of DPY19L3 mRNA (PMID 17183730)
- [the compound co-treated with Valproic Acid] results in increased expression of DRD4 mRNA (PMID 17183730)
- [the compound co-treated with Valproic Acid] results in increased expression of DSCC1 mRNA (PMID 17183730)
- [the compound co-treated with Valproic Acid] results in increased expression of DYNC1LI1 mRNA (PMID 17183730)
- [the compound co-treated with Valproic Acid] results in increased expression of DYNLL1 mRNA (PMID 17183730)
- [the compound co-treated with Valproic Acid] results in increased expression of EDDM3A mRNA (PMID 17183730)
- [the compound co-treated with Valproic Acid] results in increased expression of EEF1D mRNA (PMID 17183730)
- [the compound co-treated with Valproic Acid] results in increased expression of EFHB mRNA (PMID 17183730)
- [the compound co-treated with Valproic Acid] results in increased expression of EFHD2 mRNA (PMID 17183730)
- [the compound co-treated with Valproic Acid] results in increased expression of EHMT2 mRNA (PMID 17183730)
- [the compound co-treated with Valproic Acid] results in increased expression of EIF1AY mRNA (PMID 17183730)
- [the compound co-treated with Valproic Acid] results in increased expression of EIF3L mRNA (PMID 17183730)
- [the compound co-treated with Valproic Acid] results in increased expression of EIF4B mRNA (PMID 17183730)
- [the compound co-treated with Valproic Acid] results in increased expression of EIF4G3 mRNA (PMID 17183730)
- [the compound co-treated with Valproic Acid] results in increased expression of ELK3 mRNA (PMID 17183730)
- [the compound co-treated with Valproic Acid] results in increased expression of ELL mRNA (PMID 17183730)
- [the compound co-treated with Valproic Acid] results in decreased expression of ELL3 mRNA (PMID 17183730)
- [the compound co-treated with Valproic Acid] results in increased expression of ELOB mRNA (PMID 17183730)
- [the compound co-treated with Valproic Acid] results in increased expression of ELOVL6 mRNA (PMID 17183730)
- [the compound co-treated with Valproic Acid] results in increased expression of EMP3 mRNA (PMID 17183730)
- [the compound co-treated with Valproic Acid] results in increased expression of EPAS1 mRNA (PMID 17183730)
- [the compound co-treated with Valproic Acid] results in increased expression of EPC1 mRNA (PMID 17183730)
- [the compound co-treated with Valproic Acid] results in increased expression of EPHA8 mRNA (PMID 17183730)
- [the compound co-treated with Valproic Acid] results in increased expression of EPN2 mRNA (PMID 17183730)
- [the compound co-treated with Valproic Acid] results in increased expression of EPRS1 mRNA (PMID 17183730)
- [the compound co-treated with Valproic Acid] results in increased expression of ERLEC1 mRNA (PMID 17183730)
- [the compound co-treated with Valproic Acid] results in increased expression of ERO1B mRNA (PMID 17183730)
- the compound inhibits the reaction [3-methylquinoline results in increased activity of ESR1 protein] (PMID 30896932)
- the compound inhibits the reaction [8-methylquinoline results in increased activity of ESR1 protein] (PMID 30896932)
- [the compound co-treated with Valproic Acid] results in increased expression of EXOC3L2 mRNA (PMID 17183730)
- [the compound co-treated with Valproic Acid] results in increased expression of EXOC7 mRNA (PMID 17183730)
- [the compound co-treated with Valproic Acid] results in increased expression of F11R mRNA (PMID 17183730)
- [the compound co-treated with Valproic Acid] results in increased expression of F12 mRNA (PMID 17183730)
- [the compound co-treated with Valproic Acid] results in increased expression of FAM120A mRNA (PMID 17183730)
- [the compound co-treated with Valproic Acid] results in increased expression of FAM13B mRNA (PMID 17183730)
- [the compound co-treated with Valproic Acid] results in increased expression of FAM156A mRNA (PMID 17183730)
- [the compound co-treated with Valproic Acid] results in increased expression of FAM162A mRNA (PMID 17183730)
- [the compound co-treated with Valproic Acid] results in decreased expression of FAM163A mRNA (PMID 17183730)
- [the compound co-treated with Valproic Acid] results in increased expression of FAM182B mRNA (PMID 17183730)
- [the compound co-treated with Valproic Acid] results in increased expression of FAM210B mRNA (PMID 17183730)
- [the compound co-treated with Valproic Acid] results in increased expression of FAM241B mRNA (PMID 17183730)
- [the compound co-treated with Valproic Acid] results in increased expression of FAM3A mRNA (PMID 17183730)
- [the compound co-treated with Valproic Acid] results in increased expression of FAM41AY1 mRNA (PMID 17183730)
- [the compound co-treated with Valproic Acid] results in increased expression of FAM50A mRNA (PMID 17183730)
- the compound inhibits the reaction [Acrolein promotes the reaction [RELA protein binds to FASLG promoter]] (PMID 27238871)
- the compound inhibits the reaction [Acrolein promotes the reaction [Zidovudine promotes the reaction [RELA protein binds to FASLG promoter]]] (PMID 27238871)
- the compound inhibits the reaction [Acrolein promotes the reaction [Zidovudine results in increased expression of FASLG mRNA]] (PMID 27238871)
- the compound inhibits the reaction [Acrolein results in increased expression of FASLG mRNA] (PMID 27238871)
- the compound inhibits the reaction [Zidovudine promotes the reaction [Acrolein promotes the reaction [RELA protein binds to FASLG promoter]]] (PMID 27238871)
- the compound inhibits the reaction [Zidovudine promotes the reaction [Acrolein results in increased expression of FASLG mRNA]] (PMID 27238871)
- the compound inhibits the reaction [Zidovudine promotes the reaction [RELA protein binds to FASLG promoter]] (PMID 27238871)
- the compound inhibits the reaction [Zidovudine results in increased expression of FASLG mRNA] (PMID 27238871)
- [the compound co-treated with Valproic Acid] results in increased expression of FBRSL1 mRNA (PMID 17183730)
- [the compound co-treated with Valproic Acid] results in increased expression of FBXW4 mRNA (PMID 17183730)
- [the compound co-treated with Valproic Acid] results in increased expression of FDPS mRNA (PMID 17183730)
- [the compound co-treated with Valproic Acid] results in increased expression of FFAR3 mRNA (PMID 17183730)
- [the compound co-treated with Valproic Acid] results in increased expression of FIS1 mRNA (PMID 17183730)
- [the compound co-treated with Valproic Acid] results in increased expression of FLOT1 mRNA (PMID 17183730)
- [the compound co-treated with Valproic Acid] results in increased expression of FOXD4L1 mRNA (PMID 17183730)
- [the compound co-treated with Valproic Acid] results in increased expression of FOXP1 mRNA (PMID 17183730)
- [the compound co-treated with Valproic Acid] results in decreased expression of FOXP2 mRNA (PMID 17183730)
- [the compound co-treated with Valproic Acid] results in increased expression of FST mRNA (PMID 17183730)
- [the compound co-treated with Valproic Acid] results in increased expression of FSTL5 mRNA (PMID 17183730)
- [the compound co-treated with Valproic Acid] results in increased expression of FTH1 mRNA (PMID 17183730)
- [the compound co-treated with Valproic Acid] results in increased expression of FTHL17 mRNA (PMID 17183730)
- [the compound co-treated with Valproic Acid] results in increased expression of FXYD5 mRNA (PMID 17183730)
- [the compound co-treated with Valproic Acid] results in increased expression of GABARAP mRNA (PMID 17183730)
- [the compound co-treated with Valproic Acid] results in increased expression of GALNT7 mRNA (PMID 17183730)
- [the compound co-treated with Valproic Acid] results in increased expression of GALP mRNA (PMID 17183730)
- [the compound co-treated with Valproic Acid] results in increased expression of GAMT mRNA (PMID 17183730)
- [the compound co-treated with Valproic Acid] results in increased expression of GANAB mRNA (PMID 17183730)
- [the compound co-treated with Valproic Acid] results in increased expression of GATD3 mRNA (PMID 17183730)
- [the compound co-treated with Valproic Acid] results in increased expression of GCOM1 mRNA (PMID 17183730)
- [the compound co-treated with Valproic Acid] results in increased expression of GCSAML mRNA (PMID 17183730)
- [the compound co-treated with Valproic Acid] results in increased expression of GFRA2 mRNA (PMID 17183730)
- [the compound co-treated with Valproic Acid] results in increased expression of GFRA3 mRNA (PMID 17183730)
- [the compound co-treated with Valproic Acid] results in increased expression of GJD4 mRNA (PMID 17183730)
- [the compound co-treated with Valproic Acid] results in increased expression of GLA mRNA (PMID 17183730)
- [the compound co-treated with Valproic Acid] results in increased expression of GNPAT mRNA (PMID 17183730)
- [the compound co-treated with Valproic Acid] results in increased expression of GOLGB1 mRNA (PMID 17183730)
- [the compound co-treated with Valproic Acid] results in increased expression of GOLM2 mRNA (PMID 17183730)
- [the compound co-treated with Valproic Acid] results in increased expression of GP2 mRNA (PMID 17183730)
- [the compound co-treated with Valproic Acid] results in decreased expression of GPAA1 mRNA (PMID 17183730)
- [the compound co-treated with Valproic Acid] results in increased expression of GPBP1L1 mRNA (PMID 17183730)
- [the compound co-treated with Valproic Acid] results in increased expression of GPR83 mRNA (PMID 17183730)
- [the compound co-treated with Valproic Acid] results in increased expression of GPS2 mRNA (PMID 17183730)
- [the compound co-treated with Valproic Acid] results in increased expression of GRAP mRNA (PMID 17183730)
- [the compound co-treated with Valproic Acid] results in decreased expression of GRK3 mRNA (PMID 17183730)
- [the compound co-treated with Valproic Acid] results in increased expression of GRK4 mRNA (PMID 17183730)
- [the compound co-treated with Valproic Acid] results in increased expression of GRWD1 mRNA (PMID 17183730)
- [the compound co-treated with Valproic Acid] results in increased expression of GSN mRNA (PMID 17183730)
- [the compound co-treated with Valproic Acid] results in increased expression of GSTT2 mRNA (PMID 17183730)
- [the compound co-treated with Valproic Acid] results in increased expression of GUK1 mRNA (PMID 17183730)
- [the compound co-treated with Valproic Acid] results in increased expression of H3-3A mRNA (PMID 17183730)
- [the compound co-treated with Valproic Acid] results in increased expression of HAAO mRNA (PMID 17183730)
- [the compound co-treated with Valproic Acid] results in decreased expression of HBA1 mRNA (PMID 17183730)
- [the compound co-treated with Valproic Acid] results in decreased expression of HBB mRNA (PMID 17183730)
- [the compound co-treated with Valproic Acid] results in decreased expression of HBZ mRNA (PMID 17183730)
- [the compound co-treated with Valproic Acid] results in increased expression of HCFC1R1 mRNA (PMID 17183730)
- [the compound co-treated with Valproic Acid] results in decreased expression of HCG22 mRNA (PMID 17183730)

Compound: Hydralazine (MeSH D006830)
